Decrease, GLI1/2 target gene expression leads to Decrease, Sonic Hedgehog second messenger production
Key event relationship 2731, AOP-Wiki
Upstream event: Decrease, GLI1/2 target gene expression
Downstream event: Decrease, Sonic Hedgehog second messenger production

Taxa (evidence): mouse (high), human (low)
Life stages: Embryo (high)
Sex: Unspecific (high)

Part of:
- Antagonism of Smoothened receptor leading to orofacial clefting (AOP 460)
- Decrease, GLI1/2 target gene expression leads to orofacial clefting (AOP 491)

Description:
Activation of the Sonic Hedgehog (SHH) pathway results in a downstream signaling cascade resulting in the relocation of GLI to the nucleus and subsequent gene transcription (Carballo, Honorato et al. 2018). This gene expression drives secondary messenger signaling for the pathway. The following genes are believed to be regulated by GLI as a component of SHH signaling: FGF10, BMP2, BMP4.

Evidence collection:
Pubmed was used as the primary database for evidence collection. Searches are organized by the date and search terms used in the supplementary table. Search results were initially screened through review of the title and abstract for potential for data relating SHH signaling and SHH second messenger production. Each selected publication and its’ data were then examined to determine if support or lack thereof existed for this KER. Papers that did not show any data relating to this KER were discarded. The search terms used are organized below in Table 1.
Table 1: KER 2731 literature search

Biological plausibility:
SHH signaling is well established to be essential for proper embryonic development in vertebrates including mice and humans. Activation of the pathway results in a downstream signaling cascade resulting in the relocation of GLI to the nucleus and subsequent gene transcription (Carballo, Honorato et al. 2018). SHH cross talks with other developmental pathways including FGF and BMP.

Empirical evidence:
-
- In Osr2-IresCre;Smoc/c (SHH pathway inactive) mutant mice Fgf10 mRNA was found to be significantly reduced in the anterior palatal mesenchyme. The expression of Fgf10 correlated with a downregulation of PTCH1 (Lan and Jiang 2009).
- To determine if SHH can induce Fgf10, SHH overexpressing cells were implanted in the anterior region of the wing bud of chick embryos. By 27 hours, the expression of Fgf10 had significantly increased and expanded from the anterior mesenchyme to the bifurcating wing bud (Ohuchi, Nakagawa et al. 1997).
- To investigate whether MSX-1 is in the same pathway as Fgf10, MSX-1 expression was examined in Fgf10-/- mice and Fgf10 expression was examined in Msx-1-/- mice. No change in expression was found and it is concluded that MSX-1 is not a downstream target of Fgf10 (Alappat, Zhang et al. 2005).
- SHH expression is reduced in the palatal epithelium of both Fgf10-/- and Fgfr2b -/- mutants. Exogenous Fgf10 induced SHH in WT palatal epithelium (Rice, Spencer-Dene et al. 2004).
- BMP2 and BMP4 is downregulated in the anterior palate of Osr2-IresCre;Smoc/c (SHH pathway inactive) mutant mice (Lan and Jiang 2009).
- Upregulation of mesenchymal BMP4 by SHH via Foxf1 or Foxl1 (Katoh and Katoh 2009).

Uncertainties and inconsistencies:
The relationships and feedback/feedforward loops that exist between SHH and its’ secondary messengers primary Fgf10 and BMP4 is not well understood. Some evidence exists that expression of both Fgf10 and BMP4 correlates with that of SHH. The state of evidence is lacking and no dose response data was found.

Quantitative understanding:
The quantitative understanding of this KER is low. There is a lack of specific experimental evidence that has investigated the relationship. More studies are needed to investigate how dose response, time scale, etc for this relationship.

Taxonomic applicability:
The relationship between a decrease in GLI1/2 target gene expression and a decrease in secondary messenger production has been shown in mouse models. The relationship is biologically plausible in human, but to date no specific experiments have addressed this question.

References:
Alappat, S. R., Z. Zhang, K. Suzuki, X. Zhang, H. Liu, R. Jiang, G. Yamada and Y. Chen (2005). "The cellular and molecular etiology of the cleft secondary palate in Fgf10 mutant mice." Dev Biol 277(1): 102-113.
Carballo, G. B., J. R. Honorato, G. P. F. de Lopes and T. C. L. d. S. e. Spohr (2018). "A highlight on Sonic hedgehog pathway." Cell Communication and Signaling 16(1): 11.
Cobourne, M. T. and J. B. Green (2012). "Hedgehog signalling in development of the secondary palate." Front Oral Biol 16: 52-59.
Katoh, Y. and M. Katoh (2009). "Hedgehog target genes: mechanisms of carcinogenesis induced by aberrant hedgehog signaling activation." Curr Mol Med 9(7): 873-886.
LaBonne, C. and M. Bronner-Fraser (1999). "Molecular mechanisms of neural crest formation." Annu Rev Cell Dev Biol 15: 81-112.
Lan, Y. and R. Jiang (2009). "Sonic hedgehog signaling regulates reciprocal epithelial-mesenchymal interactions controlling palatal outgrowth." Development 136(8): 1387-1396.
Ohuchi, H., T. Nakagawa, A. Yamamoto, A. Araga, T. Ohata, Y. Ishimaru, H. Yoshioka, T. Kuwana, T. Nohno, M. Yamasaki, N. Itoh and S. Noji (1997). "The mesenchymal factor, FGF10, initiates and maintains the outgrowth of the chick limb bud through interaction with FGF8, an apical ectodermal factor." Development 124(11): 2235-2244.
Rice, R., B. Spencer-Dene, E. C. Connor, A. Gritli-Linde, A. P. McMahon, C. Dickson, I. Thesleff and D. P. Rice (2004). "Disruption of Fgf10/Fgfr2b-coordinated epithelial-mesenchymal interactions causes cleft palate." J Clin Invest 113(12): 1692-1700.
Zhang, Y., X. Zhao, Y. Hu, T. St Amand, M. Zhang, R. Ramamurthy, M. Qiu and Y. Chen (1999). "Msx1 is required for the induction of Patched by Sonic hedgehog in the mammalian tooth germ." Dev Dyn 215(1): 45-53.
Zhang, Z., Y. Song, X. Zhao, X. Zhang, C. Fermin and Y. Chen (2002). "Rescue of cleft palate in Msx1-deficient mice by transgenic Bmp4 reveals a network of BMP and Shh signaling in the regulation of mammalian palatogenesis." Development 129(17): 4135-4146.